Organism: Mus musculus
Source: miRTarBase
Content: experimentally tested microRNA to target interactions; genes are those of the organism named

Weak evidence from HITS-CLIP聽, PMID 24038734 (1):
Hmox1

microRNA: hsa-miR-3194-3p
